iLF82_1304: genome-scale metabolic model of Escherichia coli LF82
A model in the BiGG Models knowledgebase.

The model has 2726 reactions, 1938 metabolites and 1301 genes. Metabolites by compartment: cytosol 1080, periplasm 473, extracellular space 385.

Subsystems (reactions, genes):
- Extracellular exchange: 384, 0
- Transport, Inner Membrane: 325, 230
- Transport, Outer Membrane Porin: 271, 6
- Glycerophospholipid Metabolism: 246, 24
- Cofactor and Prosthetic Group Biosynthesis: 228, 180
- Alternate Carbon Metabolism: 174, 152
- Nucleotide Salvage Pathway: 140, 77
- Cell Envelope Biosynthesis: 132, 49
- Inorganic Ion Transport and Metabolism: 115, 70
- Lipopolysaccharide Biosynthesis / Recycling: 56, 43
- Membrane Lipid Metabolism: 52, 15
- Oxidative Phosphorylation: 48, 89
- Transport, Outer Membrane: 43, 23
- Arginine and Proline Metabolism: 41, 39
- Murein Recycling: 37, 28
- Unassigned: 27, 33
- Purine and Pyrimidine Biosynthesis: 26, 22
- Reactions with no subsystem: 24, 29
- Tyrosine, Tryptophan, and Phenylalanine Metabolism: 23, 24
- tRNA Charging: 22, 23
- Glycolysis/Gluconeogenesis: 22, 32
- Transport Outer Membrane Porin: 20, 5
- Threonine and Lysine Metabolism: 19, 19
- Valine, Leucine, and Isoleucine Metabolism: 16, 15
- Murein Biosynthesis: 15, 10
- Transport: 15, 14
- Cysteine Metabolism: 14, 25
- Citric Acid Cycle: 14, 21
- Methionine Metabolism: 14, 13
- Glycine and Serine Metabolism: 14, 14
- Pentose Phosphate Pathway: 12, 13
- Pyruvate Metabolism: 11, 27
- Alanine and Aspartate Metabolism: 10, 13
- Histidine Metabolism: 10, 9
- Methylglyoxal Metabolism: 9, 8
- Nitrogen Metabolism: 9, 14
- Folate Metabolism: 9, 10
- Anaplerotic Reactions: 8, 10
- Transport Inner Membrane: 8, 6
- Lipopolysaccharide Biosynthesis,  Recycling: 8, 4
- Intracellular demand: 7, 0
- Transport; Inner Membrane: 7, 1
- Glutamate Metabolism: 6, 9
- Biomass and maintenance functions: 4, 1
- Glyoxylate Metabolism: 4, 4
- Exchange: 3, 3
- Lysine Metabolism: 3, 3
- Alternate Carbon source: 3, 5
- 1 2 Propanediol Catabolism: 2, 2
- iron metabolism: 2, 2
- penicillin breakdown: 2, 4
- Lipopolysaccharide Biosynthesis Recycling: 2, 6
- Transport Outer Membrane: 1, 5
- Translation: 1, 1
- Histidine metabolism: 1, 0
- Glycerolipid Metabolism: 1, 3
- siderophore biosynthesis: 1, 1
- Tranpsort, Inner Membrane: 1, 1
- purine metabolism: 1, 1
- Tryptophan metabolism: 1, 1
- Benzoate degradation: 1, 1
- Aromatic Acid Breakdown: 1, 4

Biomass reaction E. coli biomass objective function (iJO1366) - WT - with 53.95 GAM estimate: 0.000223 10-Formyltetrahydrofolate [cytosol] + 0.000223 2-Demethylmenaquinol 8 [cytosol] + 2.5e-05 [2Fe-2S] iron-sulfur cluster [cytosol] + 0.000248 [4Fe-4S] iron-sulfur cluster [cytosol] + 0.000223 5-Methyltetrahydrofolate [cytosol] + 0.000279 Acetyl-CoA [cytosol] + 0.000223 Adenosylcobalamin [cytosol] + 0.499149 L-Alanine [cytosol] + 0.000223 S-Adenosyl-L-methionine [cytosol] + 0.28742 L-Arginine [cytosol] + 0.234232 L-Asparagine [cytosol] + 0.234232 L-Aspartate [cytosol] + 54.12 ATP [cytosol] + 0.000116 Bis-molybdopterin guanine dinucleotide [cytosol] + 2e-06 Biotin [cytosol] + 0.004952 Calcium [cytosol] + 0.000223 Chorismate [cytosol] + 0.004952 Chloride [cytosol] + 0.002944 Cardiolipin (tetrahexadecanoyl, n-C16:0) [periplasm] + 0.00229 Cardiolipin (tetrahexadec-9-enoyl, n-C16:1) [periplasm] + 0.00118 Cardiolipin (tetraoctadec-11-enoyl, n-C18:1) [periplasm] + 0.000168 Coenzyme A [cytosol] + 2.4e-05 Co2+ [cytosol] + 0.008151 Core oligosaccharide lipid A [extracellular space] + 0.129799 CTP [cytosol] + 0.000674 Copper [cytosol] + 0.088988 L-Cysteine [cytosol] + 0.024805 DATP [cytosol] + 0.025612 DCTP [cytosol] + 0.025612 DGTP [cytosol] + 0.024805 DTTP [cytosol] + 0.000223 Enterochelin [cytosol] + 0.000223 Flavin adenine dinucleotide oxidized [cytosol] + 0.006388 Fe2+ [cytosol] + 0.007428 Iron (Fe3+) [cytosol] + 0.255712 L-Glutamine [cytosol] + 0.255712 L-Glutamate [cytosol] + 0.595297 Glycine [cytosol] + 0.154187 Glycogen [cytosol] + 0.000223 Reduced glutathione [cytosol] + 0.209121 GTP [cytosol] + 48.7529 H2O [cytosol] + 0.000223 Heme O [cytosol] + 0.092056 L-Histidine [cytosol] + 0.282306 L-Isoleucine [cytosol] + 0.18569 Potassium [cytosol] + 0.437778 L-Leucine [cytosol] + 3e-06 Lipoate (protein bound) [cytosol] + 0.333448 L-Lysine [cytosol] + 3.1e-05 Malonyl CoA [cytosol] + 0.149336 L-Methionine [cytosol] + 0.008253 Magnesium [cytosol] + 0.000223 5,10-Methylenetetrahydrofolate [cytosol] + 0.000658 Manganese [cytosol] + 7e-06 Molybdate [cytosol] + 7e-06 Molybdopterin cytosine dinucleotide [cytosol] + 7e-06 Molybdopterin guanine dinucleotide [cytosol] + 0.000223 Menaquinol 8 [cytosol] + 0.001345 Two linked disacharide tripeptide murein units (uncrosslinked, middle of chain) [periplasm] + 0.000605 Two disacharide linked murein units, tripeptide crosslinked tetrapeptide (A2pm->D-ala) (middle of chain) [periplasm] + 0.005381 Two linked disacharide tetrapeptide murein units (uncrosslinked, middle of chain) [periplasm] + 0.005448 Two disacharide linked murein units, tetrapeptide corsslinked tetrapeptide (A2pm->D-ala) (middle of chain) [periplasm] + 0.000673 Three disacharide linked murein units (tetrapeptide crosslinked tetrapeptide (A2pm->D-ala) & tetrapeptide corsslinked tetrapeptide (A2pm->D-ala)) (middle of chain) [periplasm] + 0.001787 Nicotinamide adenine dinucleotide [cytosol] + 4.5e-05 Nicotinamide adenine dinucleotide - reduced [cytosol] + 0.000112 Nicotinamide adenine dinucleotide phosphate [cytosol] + 0.000335 Nicotinamide adenine dinucleotide phosphate - reduced [cytosol] + 0.012379 Ammonium [cytosol] + 0.000307 Nickel [cytosol] + 0.012366 Phosphatidylethanolamine (dihexadecanoyl, n-C16:0) [cytosol] + 0.031798 Phosphatidylethanolamine (dihexadecanoyl, n-C16:0) [periplasm] + 0.009618 Phosphatidylethanolamine (dihexadec-9enoyl, n-C16:1) [cytosol] + 0.024732 Phosphatidylethanolamine (dihexadec-9enoyl, n-C16:1) [periplasm] + 0.004957 Phosphatidylethanolamine (dioctadec-11-enoyl, n-C18:1) [cytosol] + 0.012747 Phosphatidylethanolamine (dioctadec-11-enoyl, n-C18:1) [periplasm] + 0.005707 Phosphatidylglycerol (dihexadecanoyl, n-C16:0) [cytosol] + 0.004892 Phosphatidylglycerol (dihexadecanoyl, n-C16:0) [periplasm] + 0.004439 Phosphatidylglycerol (dihexadec-9-enoyl, n-C16:1) [cytosol] + 0.003805 Phosphatidylglycerol (dihexadec-9-enoyl, n-C16:1) [periplasm] + 0.002288 Phosphatidylglycerol (dioctadec-11-enoyl, n-C18:1) [cytosol] + 0.001961 Phosphatidylglycerol (dioctadec-11-enoyl, n-C18:1) [periplasm] + 0.180021 L-Phenylalanine [cytosol] + 0.000223 Protoheme [cytosol] + 0.214798 L-Proline [cytosol] + 0.03327 Putrescine [cytosol] + 0.000223 Pyridoxal 5'-phosphate [cytosol] + 0.000223 Ubiquinol-8 [cytosol] + 0.000223 Riboflavin [cytosol] + 0.209684 L-Serine [cytosol] + 0.000223 Siroheme [cytosol] + 0.004126 Sulfate [cytosol] + 0.006744 Spermidine [cytosol] + 9.8e-05 Succinyl-CoA [cytosol] + 0.000223 5,6,7,8-Tetrahydrofolate [cytosol] + 0.000223 Thiamine diphosphate [cytosol] + 0.246506 L-Threonine [cytosol] + 0.055234 L-Tryptophan [cytosol] + 0.133993 L-Tyrosine [cytosol] + 5.5e-05 Undecaprenyl diphosphate [cytosol] + 0.140101 UTP [cytosol] + 0.411184 L-Valine [cytosol] + 0.000324 Zinc [cytosol] => 53.95 ADP [cytosol] + 53.95 H+ [cytosol] + 53.9459 Phosphate [cytosol] + 0.749831 Diphosphate [cytosol]

Biomass reaction E. coli biomass objective function (iJO1366) - core - with 53.95 GAM estimate: 0.000223 10-Formyltetrahydrofolate [cytosol] + 2.6e-05 [2Fe-2S] iron-sulfur cluster [cytosol] + 0.000223 2-Octaprenyl-6-hydroxyphenol [cytosol] + 0.00026 [4Fe-4S] iron-sulfur cluster [cytosol] + 0.513689 L-Alanine [cytosol] + 0.000223 S-Adenosyl-L-methionine [cytosol] + 0.295792 L-Arginine [cytosol] + 0.241055 L-Asparagine [cytosol] + 0.241055 L-Aspartate [cytosol] + 54.1248 ATP [cytosol] + 0.000122 Bis-molybdopterin guanine dinucleotide [cytosol] + 2e-06 Biotin [cytosol] + 0.005205 Calcium [cytosol] + 0.005205 Chloride [cytosol] + 0.000576 Coenzyme A [cytosol] + 2.5e-05 Co2+ [cytosol] + 0.133508 CTP [cytosol] + 0.000709 Copper [cytosol] + 0.09158 L-Cysteine [cytosol] + 0.026166 DATP [cytosol] + 0.027017 DCTP [cytosol] + 0.027017 DGTP [cytosol] + 0.026166 DTTP [cytosol] + 0.000223 Flavin adenine dinucleotide oxidized [cytosol] + 0.006715 Fe2+ [cytosol] + 0.007808 Iron (Fe3+) [cytosol] + 0.26316 L-Glutamine [cytosol] + 0.26316 L-Glutamate [cytosol] + 0.612638 Glycine [cytosol] + 0.215096 GTP [cytosol] + 48.6015 H2O [cytosol] + 0.094738 L-Histidine [cytosol] + 0.290529 L-Isoleucine [cytosol] + 0.195193 Potassium [cytosol] + 0.019456 KDO(2)-lipid IV(A) [extracellular space] + 0.450531 L-Leucine [cytosol] + 0.343161 L-Lysine [cytosol] + 0.153686 L-Methionine [cytosol] + 0.008675 Magnesium [cytosol] + 0.000223 5,10-Methylenetetrahydrofolate [cytosol] + 0.000691 Manganese [cytosol] + 7e-06 Molybdate [cytosol] + 0.013894 Two disacharide linked murein units, pentapeptide crosslinked tetrapeptide (A2pm->D-ala) (middle of chain) [periplasm] + 0.001831 Nicotinamide adenine dinucleotide [cytosol] + 0.000447 Nicotinamide adenine dinucleotide phosphate [cytosol] + 0.013013 Ammonium [cytosol] + 0.000323 Nickel [cytosol] + 0.017868 Phosphatidylethanolamine (dihexadecanoyl, n-C16:0) [cytosol] + 0.045946 Phosphatidylethanolamine (dihexadecanoyl, n-C16:0) [periplasm] + 0.054154 Phosphatidylethanolamine (dihexadec-9enoyl, n-C16:1) [cytosol] + 0.02106 Phosphatidylethanolamine (dihexadec-9enoyl, n-C16:1) [periplasm] + 0.185265 L-Phenylalanine [cytosol] + 0.000223 Protoheme [cytosol] + 0.221055 L-Proline [cytosol] + 0.000223 Pyridoxal 5'-phosphate [cytosol] + 0.000223 Riboflavin [cytosol] + 0.215792 L-Serine [cytosol] + 0.000223 Siroheme [cytosol] + 0.004338 Sulfate [cytosol] + 0.000223 5,6,7,8-Tetrahydrofolate [cytosol] + 0.000223 Thiamine diphosphate [cytosol] + 0.253687 L-Threonine [cytosol] + 0.056843 L-Tryptophan [cytosol] + 0.137896 L-Tyrosine [cytosol] + 5.5e-05 Undecaprenyl diphosphate [cytosol] + 0.144104 UTP [cytosol] + 0.423162 L-Valine [cytosol] + 0.000341 Zinc [cytosol] => 53.95 ADP [cytosol] + 53.95 H+ [cytosol] + 53.9457 Phosphate [cytosol] + 0.773903 Diphosphate [cytosol]